pyruvate fermentation to ethanol II

Organisms with evidence: Zymomonas mobilis, Zea mays, Schizosaccharomyces pombe, Saccharomyces cerevisiae, Neurospora crassa, Erwinia amylovora, Sarcina ventriculi, Clostridium botulinum, Chlamydomonas reinhardtii, Aspergillus niger, Acetobacter, Glycine max, Zea mays, Arabidopsis thaliana
Source: PlantCyc 17.0

Steps:
1. H+ + pyruvate => acetaldehyde + CO2 (EC 4.1.1.1; RXN-6161)
   enzyme: pyruvate decarboxylase [Zea mays], gene not recorded. Note: A pyruvate decarboxylase (PDC), catalyzing the decarboxylation of pyruvate to acetaldehyde, was isolated from roots of anaerobically treated maize seedlings. Under anaerobic conditions, the activity of this enzyme is greatly enhanced. The cytoplasmic pH is thought to regulate PDC activity: under aerobically metabolizing tissue the cytoplasmic pH renders PDC inactive; the pH of anaerobically metabolizing tissues is significantly lower and allows PDC function. Moreover, root PDC is cooperative with respect to pyruvate at physiological (anaerobic) cytoplasmic pH of 6.6, with a Hill coefficient increasing with decreasing pyruvate concentrations. This cooperative binding decreases as pH decreases rendering the enzyme less dependent upon pyruvate for activation. Potassium was shown to act as competitive inhibitor of root PDC but not phosphate.
   enzyme: pyruvate decarboxylase [Pisum sativum], encoded by PDC1; evidence: PMID 8647075. Note: A cDNA clone was isolated from anaerobically treated roots of Pisum sativum. The enzymes were also purified from one day old imbibed seeds. The cDNA was cloned in E.coli and functionally characterized.
   enzyme: pyruvate decarboxylase [Populus trichocarpa], gene not recorded; evidence: PMID 16665586. Note: ** Please note that this enzyme was characterized from Populus deltoides. An enzyme with pyruvate decarboxylase (PDC) actvity was purified from leaf veins of Populus deltoides. The enzyme was purified by ammonium sulfate precipitation and phenyl sepharose chromatography. The activity of PDC was highly localized to the viens, followed by the petioles. The PDC has a high affinity for pyruvate and rapidly decarboxylates it to acetaldehyde and CO2. The purified PDC also decarboxylates 2-ketobutyric acid.
2. acetaldehyde + NADH + H+ <=> ethanol + NAD+ (EC 1.1.1.1; ALCOHOL-DEHYDROG-RXN)
   enzyme: alcohol dehydrogenase [Arabidopsis thaliana], encoded by ADH (AT1G77120); evidence: PMID 2277648
   enzyme: alcohol dehydrogenase [Pisum sativum], encoded by adh; evidence: PMID 3309331. Note: A cDNA clone was isolated from anaerobically treated pisum sativum cv greenfest cells. The cDNA encoded a gene that was homologous with maize adh1 and adh2. A fusion product of a short stretch of the promoter with a reporter gene was introduced by electroporation into nicotiana plumbaginifolia. Incubation of the transfected protoplasts under anaerobic conditions resulted in increase of transient expression of the gene.
   enzyme: alcohol dehydrogenase [Zea mays], encoded by ADH1; evidence: PMID 16593188, 6328449. Note: A cDNA clone was isolated from anaerobically treated roots of maize seedlings. The cDNA encoded one of two alcohol dehydrogenase (ADH1) from the maize genome sequence. Maize ADH1 amino acid sequence is 50% homologous to that of horse liver ADH but is only 20% homologous to yeast ADH.
   enzyme: alcohol dehydrogenase [Nicotiana tabacum], encoded by ADH2; evidence: PMID 15821883. Note: The Nicotiana tabacum ADH2 gene encodes a protein with dual activities: an UDP-glucose dehydrogenase and an alcohol dehydrogenase activity. The enzyme was both purified from 3 day-old xylogenic cultured tobacco cells and as a recombinant protein expressed in E.coli. The enzyme was shown to require NAD+ both in the presence of UDP-glucose and ethanol. The enzyme has a pI of 6.2.
   enzyme: alcohol dehydrogenase [Solanum tuberosum], encoded by ADH1; evidence: PMID 2102855. Note: A cDNA clone was isolated from solanum tuber tissues that were treated with stress such as arachidonic acid or anaerobiosis. The cDNA encoded a sequence which shared identity with alcohol dehydrogenase and the gene was named ADH1. When recombinantly expressed in E.coli and functionally characterized, its actvity as an adh was confirmed. The transcripts accumulated in stressed tissues like the stem and leaves.
   enzyme: alcohol dehydrogenase [Chlamydomonas reinhardtii], encoded by ADH1 (Cre20.g758200.t1.1); located in chloroplast; evidence: PMID 17932292, 14756315. Note: ADH1 encodes a dual function alcohol dehydrogenase / acetaldehyde dehydrogenase. It appears to be active under anoxic conditions and participates in two different anaerobic ethanol production pathways in Chlamydomonas.
   enzyme: alcohol dehydrogenase [Glycine max], gene not recorded; inhibited by pyrazole. Note: The dimeric alcohol dehydrogenase (ADH) is involved in the conversion of aldehyde to ethanol. It is involved in the second step on conversion of pyruvate to ethanol, a conversion that provides NAD+ to maintain glycolysis under anaerobic conditions. In plants such as maize, tomato and barley, ADH synthesis is induced by anoxia during flooding. Soybean ADH was purified to homogeneity from soya embryos. A variety of substrates were tested: both n- and iso- C2 to C8 aliphatic alcohols were viable substrates (although the enzyme activity diminished with increased chain length after C5), small unsaturated alcohols such as allyl alcohol were also good substrates. The enzyme was not active with aromatic alcohols and methanol. The 2D gel analysis showed that the homogenous preparation of the enzyme in fact contained four isoforms of the 37kDa ADH monomers with distinct isoelectric points. This result corroborates the observed unusual biphasic kinetics of the ADH preparation for NAD+ (Kms of 9 and 71 μM).

Genes (5): PDC1, ADH, adh, ADH1, ADH2

Identifier: PWY-5486
Pathway class: Pyruvate Fermentation to Ethanol
Part of: superpathway of fermentation (Chlamydomonas reinhardtii); superpathway of anaerobic sucrose degradation
Linked pathways: pyruvate -> glycolysis IV
References: PMID 16665586, 16665585, 10936521, 16593188, 12857811, 9655927

Summary:
Plants need to be able to survive under low oxygen conditions, for example, during flooding. In order to be able to maintain glycolysis under these conditions, they need to regenerate NAD+ through fermentation. There is evidence for the presence of the two enzymes required for the conversion of pyruvate to ethanol via an acetaldehyde intermediate in Arabidopsis [PMID 12857811]. In general, this is a common natural pathway that is also used for the generation of alcoholic beverages and breads. The enzyme pyruvate decarboxylase (PDC) catalyzes the key step of this pathway. This enzyme is common in higher plants and fungi, but is rare in prokaryotes, and completely absent in animals[PMID 9655927]. The only prokaryotes in which PDC activity has been confirmed (as of 2007) are Zymomonas mobilis, Sarcina ventriculi, Clostridium botulinum, Acetobacter species and Erwinia amylovora. While the pathway in mostly known for its occurence in yeast, it is also common in higher plants upon conditions of oxygen deprivation caused by flooding (see sucrose degradation II (sucrose synthase)). General Background This pathway describes a fermentation of pyruvate to ethanol, a common natural pathway that is also used for the generation of alcoholic beverages and breads. The enzyme ENZRXN-12106 (PDC) catalyzes the key step of this pathway. This enzyme is common in higher plants and fungi, but is rare in prokaryotes, and completely absent in animals [PMID 9655927]. The only prokaryotes in which PDC activity has been confirmed (as of 2007) are Zymomonas mobilis, Clostridium ventriculi, Clostridium botulinum, Acetobacter species and Erwinia amylovora. While the pathway in mostly known for its occurence in yeast, it is also common in higher plants upon conditions of oxygen deprivation caused by flooding (see sucrose degradation II (sucrose synthase)).
